Possible Homo sapiens genes, matched automatically to the figure's text: TLR8, TLR7, SMO

Caption: Mechanism of action of various Hedgehog pathway inhibitors. Both vismodegib and itraconazole antagonize Smoothened (SMO), but through independent pathways. Imiquimod stimulates adenosine receptor (ADORA), which activates the protein kinase A (PKA)-mediated phosphorylation (P) of the GLI transcription factors. This mechanism is autonomous from its action as a TLR7 and TLR8 agonist in the inflammatory pathway. Arsenic trioxide inhibits hedgehog signaling by directly inhibiting GLI transcriptional activity.
Paper: Triple Hedgehog Pathway Inhibition for Basal Cell Carcinoma. Xinyi Yang, et al. J Clin Aesthet Dermatol. 2017 Apr;10(4):47-49. PMC5404780, F2
Pathway figure: Mechanism of action of various Hedgehog pathway inhibitors
